Organism: Bacillus subtilis 168
Source: DBTBS 4.1

Genes
Genes Synonyms Direction Genome position Function COG ID
yitB
- 1171755..1172465 COG0175EH
yitA
- 1170473..1171642 COG2046P
yisZ
- 1169877..1170476 COG0529P

Operon evidence: Genome analysis; downstream genes are on the opposite strand
Reference:

Promoters

Binding factor Regulation Location Absolute position Binding seq.(cis-element) Experimental evidence
SigK Promoter -38:+7 1172506..1172550 ACCTGAACCTTTATGCAAAAAATGAATAGTCTGCCTATAACTCGA Eichenberger P, et al. (2004): Race-PCR

Terminator

Terminator sequence Absolute position Position from stop codon Free energy [kcal/mol] Downstream of
AGGAATTATATAAAAAACCCGATCAATGTCGGGTTTTTTCTTATGAGT
                 >>>>>>    <<<<<<
1169857..1169872
5..20
-9.3
yisZ

Regulated operon: yitBA-yisZ
